Fatty acid degradation in Pseudomonas putida
Subsystem of Nogales2020 - Genome-scale metabolic network of Pseudomonas putida (iJN1462) (BioModels BIOMD0000001093), a genome-scale metabolic model of Pseudomonas putida. It holds 24 reactions and 19 genes.
The model assigns no subsystems; reactions are grouped by the KEGG pathway of their KEGG reaction, so a group may be only a fragment of its pathway.

1. Acyl-CoA dehydrogenase (octanoyl-CoA), EC 1.3.99.3, 1.3.99.-, 1.3.3.6, 1.3.8.8, 1.3.8.7
   FAD + Octanoyl-CoA (n-C8:0CoA) <-> FADH2 + Trans-Oct-2-enoyl-CoA  (cytosol)
   Genes: fadE or PP_2048 or PP_2039
   Rhea 48182, 30945; KEGG R03777; MetaNetX MNXR95304

2. 3-hydroxyacyl-CoA dehydratase (3-hydroxyoctanoyl-CoA), EC 4.2.1.17, 4.2.1.74
   (S)-3-Hydroxyoctanoyl-CoA <-> H2O + Trans-Oct-2-enoyl-CoA  (cytosol)
   Genes: fadB or PP_2217 or PP_2047
   Rhea 31202, 31200; KEGG R04746; MetaNetX MNXR97888

3. Acyl-CoA dehydrogenase (dodecanoyl-CoA), EC 1.3.99.3, 1.3.99.-, 1.3.3.6, 1.3.8.8, 1.3.8.7
   Dodecanoyl-CoA (n-C12:0CoA) + FAD <-> Trans-Dodec-2-enoyl-CoA + FADH2  (cytosol)
   Genes: fadE or PP_2048 or PP_2039 or PP_2437
   Rhea 47298, 47296; KEGG R03857; MetaNetX MNXR95299

4. 3-hydroxyacyl-CoA dehydratase (3-hydroxydodecanoyl-CoA), EC 4.2.1.17, 4.2.1.74
   (S)-3-Hydroxydodecanoyl-CoA <-> Trans-Dodec-2-enoyl-CoA + H2O  (cytosol)
   Genes: PP_2217 or fadB or PP_2047
   Rhea 31078, 31075; KEGG R04170; MetaNetX MNXR97890

5. Acyl-CoA dehydrogenase (tetradecanoyl-CoA), EC 1.3.99.3, 1.3.8.9, 1.3.99.-, 1.3.3.6, 1.3.8.8, 1.3.8.7
   FAD + Tetradecanoyl-CoA (n-C14:0CoA) <-> FADH2 + Trans-Tetradec-2-enoyl-CoA  (cytosol)
   Genes: fadE or PP_2048 or PP_2039 or PP_2437
   Rhea 28361, 28358; KEGG R03990; MetaNetX MNXR95300

6. 3-hydroxyacyl-CoA dehydratase (3-hydroxytetradecanoyl-CoA), EC 4.2.1.17, 4.2.1.74
   (S)-3-Hydroxytetradecanoyl-CoA <-> H2O + Trans-Tetradec-2-enoyl-CoA  (cytosol)
   Genes: PP_2217 or fadB or PP_2047
   Rhea 31173, 31171; KEGG R04740; MetaNetX MNXR97891

7. 3-hydroxyacyl-CoA dehydratase (3-hydroxydecanoyl-CoA), EC 4.2.1.17, 4.2.1.74
   (S)-3-Hydroxydecanoyl-CoA <-> Trans-Dec-2-enoyl-CoA + H2O  (cytosol)
   Genes: fadB or PP_2217 or PP_2047
   Rhea 31193, 31191; KEGG R04744; MetaNetX MNXR97889

8. 3-hydroxyacyl-CoA dehydratase (3-hydroxyhexadecanoyl-CoA), EC 4.2.1.17, 4.2.1.74
   (S)-3-Hydroxyhexadecanoyl-CoA <-> H2O + Trans-Hexadec-2-enoyl-CoA  (cytosol)
   Genes: PP_2217 or fadB
   Rhea 31163, 31166; KEGG R04738; MetaNetX MNXR97892

9. Acyl-CoA dehydrogenase (hexadecanoyl-CoA), EC 1.3.99.3, 1.3.8.9, 1.3.99.-, 1.3.3.6, 1.3.8.8, 1.3.8.7
   FAD + Palmitoyl-CoA (n-C16:0CoA) <-> FADH2 + Trans-Hexadec-2-enoyl-CoA  (cytosol)
   Genes: fadE or PP_0368
   Rhea 43449, 30748; KEGG R01279; MetaNetX MNXR95301

10. Fatty acid  CoA ligase  hexadecanoate, EC 6.2.1.3
   ATP + CoA + Hexadecanoate (n-C16:0) -> AMP + Palmitoyl-CoA (n-C16:0CoA) + Diphosphate  (cytosol)
   Genes: fadD-I or fadD-II
   Rhea 30753, 30751; KEGG R01280; MetaNetX MNXR99153

11. Glutaryl-CoA synthetase, EC 6.2.1.6
   ATP + CoA + Glutarate -> ADP + Glutaryl-CoA mitochondria + Phosphate  (cytosol)
   Rhea 14172, 14169; KEGG R02402; MetaNetX MNXR100212

12. Glutaryl-CoA dehydrogenase (citosol), EC 1.3.8.6, 1.3.99.7
   FAD + Glutaryl-CoA mitochondria + H+ -> Crotonoyl-CoA + CO2 + FADH2  (cytosol)
   Genes: gcdH
   Rhea 30847, 13389; KEGG R02487; MetaNetX MNXR100293

13. Acyl-CoA dehydrogenase (butanoyl-CoA), EC 1.3.99.3, 1.3.8.1, 1.3.99.-, 1.3.3.6, 1.3.8.7
   Butanoyl-CoA + FAD <-> Crotonoyl-CoA + FADH2  (cytosol)
   Genes: fadE or acd
   Rhea 24006, 30733; KEGG R01175; MetaNetX MNXR95302

14. 3-hydroxyacyl-CoA dehydratase (3-hydroxybutanoyl-CoA), EC 4.2.1.150, 4.2.1.17, 4.2.1.55
   (S)-3-Hydroxybutanoyl-CoA <-> Crotonoyl-CoA + H2O  (cytosol)
   Genes: PP_2217 or fadB
   Rhea 26559, 26558; KEGG R03026; MetaNetX MNXR97883

15. 3-hydroxyacyl-CoA dehydrogenase (acetoacetyl-CoA), EC 1.1.1.35
   (S)-3-Hydroxybutanoyl-CoA + NAD+ -> Acetoacetyl-CoA + H+ + NADH  (cytosol)
   Genes: fadB or fadBA or hbd
   Rhea 30801, 30802; KEGG R01975; MetaNetX MNXR100541

16. 3-ketoacyl-CoA thiolase, EC 2.3.1.9
   Acetoacetyl-CoA + CoA -> 2 Acetyl-CoA  (cytosol)
   Genes: pcaF-II or PP_2215
   Rhea 21038, 21037; KEGG R00238; MetaNetX MNXR95194

17. Acetyl-CoA C-acetyltransferase, EC 2.3.1.9
   2 Acetyl-CoA <-> Acetoacetyl-CoA + CoA  (cytosol)
   Genes: fadA or yqeF or bktB
   Rhea 21038, 21037; KEGG R00238; MetaNetX MNXR95194

18. 3-hydroxyacyl-CoA dehydrogenase (3-oxohexanoyl-CoA), EC 1.1.1.35, 1.1.1.211
   (S)-3-Hydroxyhexanoyl-CoA + NAD+ -> 3-Oxohexanoyl-CoA + H+ + NADH  (cytosol)
   Genes: fadB or fadBA
   Rhea 31145, 31144; KEGG R04748; MetaNetX MNXR100543

19. 3-hydroxyacyl-CoA dehydrogenase (3-oxooctanoyl-CoA), EC 1.1.1.35, 1.1.1.211
   (S)-3-Hydroxyoctanoyl-CoA + NAD+ -> 3-Oxooctanoyl-CoA + H+ + NADH  (cytosol)
   Genes: fadB or fadBA
   Rhea 31196, 31198; KEGG R04745; MetaNetX MNXR100544

20. 3-hydroxyacyl-CoA dehydrogenase (3-oxodecanoyl-CoA), EC 1.1.1.35, 1.1.1.211
   (S)-3-Hydroxydecanoyl-CoA + NAD+ -> 3-Oxodecanoyl-CoA + H+ + NADH  (cytosol)
   Genes: fadB or fadBA
   Rhea 31190, 31187; KEGG R04743; MetaNetX MNXR100545

21. 3-hydroxyacyl-CoA dehydrogenase (3-oxododecanoyl-CoA), EC 1.1.1.35, 1.1.1.211
   (S)-3-Hydroxydodecanoyl-CoA + NAD+ -> 3-Oxododecanoyl-CoA + H+ + NADH  (cytosol)
   Genes: fadB or fadBA
   Rhea 31182, 31181; KEGG R04741; MetaNetX MNXR100546

22. 3-hydroxyacyl-CoA dehydrogenase (3-oxotetradecanoyl-CoA), EC 1.1.1.35, 1.1.1.211
   (S)-3-Hydroxytetradecanoyl-CoA + NAD+ -> 3-Oxotetradecanoyl-CoA + H+ + NADH  (cytosol)
   Genes: fadB or fadBA
   Rhea 31169, 31167; KEGG R04739; MetaNetX MNXR100547

23. 3-hydroxyacyl-CoA dehydrogenase (3-oxohexadecanoyl-CoA), EC 1.1.1.35, 1.1.1.211
   (S)-3-Hydroxyhexadecanoyl-CoA + NAD+ -> 3-Oxohexadecanoyl-CoA + H+ + NADH  (cytosol)
   Genes: fadB or fadBA
   Rhea 31161, 31160; KEGG R04737; MetaNetX MNXR100548

24. 3-hydroxyacyl-CoA dehydratase (3-hydroxyhexanoyl-CoA), EC 4.2.1.17, 4.2.1.74
   (S)-3-Hydroxyhexanoyl-CoA <-> H2O + Trans-Hex-2-enoyl-CoA  (cytosol)
   Genes: PP_2217 or fadB or PP_2047
   Rhea 30548, 30547; KEGG R04749; MetaNetX MNXR97886

Genes: fadE, PP_2048, PP_2039, PP_2437, PP_0368, fadB, PP_2217, PP_2047, fadD-I, fadD-II, gcdH, fadBA, hbd, pcaF-II, PP_2215, fadA, yqeF, bktB, acd